# Pnpla6 (Patatin-like phospholipase domain-containing protein 6, Q3TRM4), Mus musculus

Lipid metabolism enzyme curated in SwissLipids (SLP:000001979). Curated reactions: 2.

- 1-hexadecanoyl-sn-glycero-3-phosphocholine + H2O => sn-glycerol 3-phosphate + hexadecanoate + H+ [RHEA:40436]
- H2O + 1-hexadecanoyl-sn-glycero-3-phosphate => H+ + sn-glycerol 3-phosphate + hexadecanoate [RHEA:49093]